Ferredoxin (cpd11935) in ModelSEED biochemistry

KEGG C01695

Formed in:
- H2O + p-Cresol + Oxidizedferredoxin <=> O2 + Toluol + Ferredoxin (rxn06413, EC 1.14.15.-)
Consumed in:
- H2O + p-Cresol + Ferredoxin <=> p-Hydroxybenzaldehyde + Reducedferredoxin (rxn06214, EC 1.17.99.1)
- H2O + p-Cresol + 4 Ferredoxin <=> p-Hydroxybenzaldehyde + 4 Reducedferredoxin (rxn11963, EC 1.17.99.1)